Transcription factor: TBR1 (T-box brain transcription factor 1)
Organism: Homo sapiens
Source: CollecTRI
Content: signed transcription factor to target gene interactions collected from curated and text-mined resources

Activated targets (2):
- AUTS2 (activator of transcription and developmental regulator AUTS2): ExTRI, NTNU curated, SIGNOR; PMID 20615956
- RELN (reelin): Pavlidis2021, TRRUST; PMID 10749215, 19165920

Repressed targets (1):
- FEZF2 (FEZ family zinc finger 2): ExTRI, Pavlidis2021, SIGNOR; PMID 21228164, 21285371

Targets with no sign in the literature, counted as activated by default (4):
- CS (citrate synthase): ExTRI; PMID 21285371
- EOMES (eomesodermin): ExTRI; PMID 10974533
- GRIN2B (glutamate ionotropic receptor NMDA type subunit 2B): ExTRI; PMID 15066269, 25309323
- TBR1 (T-box brain transcription factor 1): ExTRI; PMID 21228164, 25309323
